Organism: Yersinia pestis

Sub-pathway: L-methionine from L-homocysteine (MetE route)
Step 1 of 1: 5-methyltetrahydropteroyltriglutamate--homocysteine methyltransferase, gene metE (YPO3788), UniProt Q8ZAL3, EC 2.1.1.14
  5-methyltetrahydropteroyltri-L-glutamate + L-homocysteine = tetrahydropteroyltri-L-glutamate + L-methionine [RHEA:21196]
  Cofactors: Zn(2+)
  Evidence for the pathway: by sequence model

Sub-pathway: O-succinyl-L-homoserine from L-homoserine
Step 1 of 1: Homoserine O-succinyltransferase, gene metAS (YPO3727), UniProt Q8ZAR4, EC 2.3.1.46
  L-homoserine + succinyl-CoA = O-succinyl-L-homoserine + CoA [RHEA:22008]
  Location: Cytoplasm
  Function: Transfers a succinyl group from succinyl-CoA to L-homoserine, forming succinyl-L-homoserine.
  Evidence for the pathway: by sequence model

Pathway: L-methionine biosynthesis via de novo pathway (amino-acid biosynthesis) in Yersinia pestis.
